Organism: Homo sapiens
Source: TRRUST v2
Content: regulatory links found by sentence-based text mining and checked by hand

Repressed targets (2):
- ADAM12 (ADAM metallopeptidase domain 12): PMID 20457602
- SMAD7 (SMAD family member 7): PMID 23154975

Transcription factor: SKIL (SKI like proto-oncogene)
